ARL14EPL (Homo sapiens): relations recorded in Comparative Toxicogenomics Database
Gene-to-gene relations here were derived automatically, often by joining two papers through a shared chemical. They need not mean that one gene acts on the other.

ARL14EPL has its state changed by AQP7 [PMID 11972053, 32406909]; AQP9 [PMID 11972053, 19341753, 32406909]; AS3MT [PMID 28537708, 32406909]; CTSL [PMID 23968587, 32406909]; GSTO1 [PMID 16930657, 32406909]; PNP [PMID 12928150, 19248796, 32406909]; SLCO1B1 [PMID 16479312, 32406909].
ARL14EPL is affected by N(alpha)-methyl-L-tryptophan [PMID 31054353]; all-trans-retinoic acid [PMID 33167477]; arsenite(3-) [PMID 32406909]; benzo[e]pyrene [PMID 30157460]; cadmium atom [PMID 31738976]; methapyrilene [PMID 30157460].
ARL14EPL is in a complex with G3BP1.